# SMAD2/SMAD4
Type: complex
Organism: Homo sapiens
Identifier: SIGNOR-C8
Members: SMAD4, SMAD2

Targets:
- SMAD2/SMAD4 (complex) up-regulates Fibrosis (phenotype) (indirect). PMID 30017632
- SMAD2/SMAD4 (complex) up-regulates M2_polarization (phenotype) (indirect). PMID 22703233, PMID 27418133
- SMAD2/SMAD4 (complex) up-regulates the activity of AP1 (complex) by binding. PMID 22926518
- SMAD2/SMAD4 (complex) up-regulates the activity of HMGA2 by binding. PMID 18832382
- SMAD2/SMAD4 (complex) up-regulates the activity of SP1 by binding. PMID 11013220
- SMAD2/SMAD4 (complex) increases the expression of CDKN2B by transcriptional regulation (indirect). PMID 11013220
- SMAD2/SMAD4 (complex) increases the expression of NANOG by transcriptional regulation. PMID 18682241, PMID 19279133
- SMAD2/SMAD4 (complex) increases the expression of SNAI1 by transcriptional regulation. PMID 18832382
- SMAD2/SMAD4 (complex) represses the expression of MYC by transcriptional regulation (indirect). PMID 11689553